gala-series glycosphingolipids biosynthesis

Organisms with evidence: Homo sapiens
Source: MetaCyc
The source copy stores no step order; order and directions below are inferred from shared metabolites.

Reactions in order:
1. UDP-α-D-galactose + a sphingosine ceramide => a β-D-galactosyl-N-acylsphingosine + UDP + H+ (EC 2.4.1.47; 2.4.1.47-RXN)
   enzyme: ceramide β-D-galactosyltransferase [Homo sapiens], encoded by UGT8 (Q16880); located in endoplasmic reticulum membrane
2. UDP-α-D-galactose + a β-D-galactosyl-N-acylsphingosine => a digalactosylceramide + UDP + H+ (EC 2.4.1.241; RXN-18302)
   no enzyme is linked to this step in the database
3. 3'-phosphoadenylyl-sulfate + a digalactosylceramide => a digalactosylceramide sulfate + adenosine 3',5'-bisphosphate + H+ (EC 2.8.2.11; RXN-18303)
   enzyme: digalactosylceramide sulfotransferase [Homo sapiens], encoded by GAL3ST1 (Q99999); located in plasma membrane (sensu Animalia)
4. CMP-N-acetyl-β-neuraminate + a β-D-galactosyl-N-acylsphingosine => a ganglioside GM4 + CMP + H+ (EC 2.4.3.9; RXN-18291)
   enzyme: galactosylceramide α-2,3-sialyltransferase [Homo sapiens], encoded by ST3GAL5 (UNQ2510/PRO5998); located in plasma membrane (sensu Animalia), Golgi apparatus
   follows step 1
5. 3'-phosphoadenylyl-sulfate + a β-D-galactosyl-N-acylsphingosine => adenosine 3',5'-bisphosphate + an N-acyl-1-beta-D-(3-O-sulfo)-galactosyl-sphing-4-enine + H+ (EC 2.8.2.11; RXN-18301)
   enzyme: beta-galactosyl-N-acylsphingosine sulfotransferase [Homo sapiens], encoded by GAL3ST1 (Q99999); located in plasma membrane (sensu Animalia)
   follows step 1

Genes (3): UGT8, GAL3ST1, ST3GAL5

Identifier: PWY-7840
Synonyms: ganglioside GM4 biosynthesis; galaglycosphingolipids biosynthesis
Pathway class: Sphingolipid Biosynthesis
Expected taxonomic range: Metazoa
